A human disease entry

Genes:
- p53 (mutation) (tumor protein p53)
- p16/INK4A (mutation) (cyclin dependent kinase inhibitor 2A)
- K-ras (mutation) (KRAS proto-oncogene, GTPase)
- APC (mutation) (APC regulator of Wnt signaling pathway)

Drugs:
- Zanidatamab (HER2 positive)
- Pembrolizumab and berahyaluronidase alfa
- Durvalumab

This disease is Gallbladder cancer.
KEGG disease H00047
Category: Cancer

Gallbladder cancer (GBC) is a relatively uncommon neoplasm, however its prognosis is poor with less than a 5% 5-year survival rate. There are considerable geographic differences in its incidence and etiology. Two main pathways of GBC pathogenesis have been identified. The most common is associated with gallstones and chronic inflammation of the gallbladder, whereas a second, less frequent pathway is associated with a congenital abnormality of the pancreatic bile-duct junction, which is particularly common in Japan. TP53 inactivation has an important and early role in GBC associated with gallstones and chronic inflammation. Although KRAS mutations are rarely detected in GBC associated with gallstones, they are frequent and early events in tumors associated with congenital abnormality of the pancreatic bile-duct junction.

Classification:
- Human diseases in ICD-11 classification > 02 Neoplasms > Malignant neoplasms, except primary neoplasms of lymphoid, haematopoietic, central nervous system or related tissues > Malignant neoplasms, stated or presumed to be primary, of specified sites, except of lymphoid, haematopoietic, central nervous system or related tissues > Malignant neoplasms of digestive organs > 2C13  Malignant neoplasms of gallbladder
- Tumor markers [br08442.html]

Cross-references:
- ICD-11: 2C13
- MeSH: D005706

References:
- Wistuba II and Gazdar AF. Gallbladder cancer: lessons from a rare tumour. Nat Rev Cancer 4:695-706 (2004) PMID:15343276 [description, gene, tumor type]
- Hansel DE and Argani P. Pathology of the gallbladder: a concise review. Curr Diagn Pathol 10:304-317 (2004) doi:10.1016/j.cdip.2004.03.006
- Wistuba II and Albores-Saavedra J. Genetic abnormalities involved in the pathogenesis of gallbladder carcinoma. J Hepatobiliary Pancreat Surg 6:237-44 (1999) doi:10.1007/s005340050113
- Kim YT et al. Genetic alterations in gallbladder adenoma, dysplasia and carcinoma. Cancer Lett 169:59-68 (2001) doi:10.1016/S0304-3835(01)00562-6
